ModelSEED model template for archaea, version 6. Each reaction is followed by the functional roles that bring it into a model.

2 Putrescine <=> NH3 + Homospermidine (rxn00015; conditional)
  requires: homospermidine synthase (EC 2.5.1.44)
H2O + NAD + L-Lysine <=> NADH + NH3 + H+ + Allysine (rxn00309; conditional)
2-Aminoadipate 6-semialdehyde => H2O + H+ + delta1-Piperideine-6-L-carboxylate (rxn01664; conditional)
S-Adenosyl-L-methionine + Putrescine <=> S-Adenosyl-homocysteine + H+ + N-Methylputrescine (rxn00854; conditional)
O2 + N-Methylputrescine => NH3 + H2O2 + 1-Methylpyrrolinium (rxn02828; conditional)
H2O + Atropine <=> H+ + Tropine + Tropate (rxn02542; conditional)
NADP + Tropine <=> NADPH + H+ + Tropinone (rxn02033; conditional)
NADPH + H+ + Tropinone <=> NADP + Pseudotropine (rxn04565; conditional)
Acetyl-CoA + Pseudotropine => CoA + Acetylpseudotropine (rxn14287; conditional)
Piperidine + (E,E)-Piperoyl-CoA => CoA + H+ + Piperine (rxn02805; conditional)
13-Hydroxylupinine + Tiglyl-CoA => CoA + (+)-13alpha-Tigloyloxylupanine (rxn02935; conditional)
H2O + Cocaine <=> H+ + Benzoate + Methyl ecgonine (rxn04559; conditional)
H2O + Methyl ecgonine <=> H+ + Methanol + Ecgonine (rxn04560; gapfilling)
Ecgonine <=> Pseudoecgonine (rxn04561; conditional)
H2O + O2 + Cadaverine => NH3 + H2O2 + 5-Aminopentanal (rxn04571; conditional)
5-Aminopentanal <=> H2O + Piperideine (rxn04572; gapfilling)
CO2 + Anabasine <=> Niacin + Piperideine (rxn03477; gapfilling)
NADPH + O2 + H+ + Senecionine => H2O + NADP + Senecionine N-oxide (rxn05101; conditional)
PLCT + (E)-Cinnamoyl-CoA <=> (E)-Cinnamate + (R)-Phenyllactyl-CoA (rxn07603; conditional)
H2O + (E)-Cinnamate <=> Tropate (rxn04575; gapfilling)
Littorine <=> Daturine (rxn12081; gapfilling)
O2 + 2-Oxoglutarate + Daturine => CO2 + Succinate + (6S)-Hydroxyhyoscyamine (rxn02702; conditional)
O2 + 2-Oxoglutarate + (6S)-Hydroxyhyoscyamine => H2O + CO2 + Succinate + Scopolamine (rxn02654; conditional)
H2O + Acetoacetyl-CoA + Piperideine => CoA + CO2 + H+ + Pelletierine (rxn03478; gapfilling)
Piperideine + Pelletierine <=> H+ + Anapheline (rxn03479; gapfilling)
Acetyl-CoA + Tropine => CoA + Acetyltropine (rxn14332; conditional)

These steps belong to the pathway Tropane, piperidine and pyridine alkaloid biosynthesis.